A KEGG ortholog group

## Pathways
* ABC transporters (map02010)

## Functional classification
* KEGG Orthology (KO) > Brite Hierarchies > Protein families: signaling and cellular processes > Transporters
* KEGG Orthology (KO) > Brite Hierarchies > Protein families: signaling and cellular processes > Antimicrobial resistance genes
* Transporters > ABC transporters, eukaryotic type > Other subfamilies > Macrolide exporter
* Antimicrobial resistance genes > Gene variants > Macrolide resistance genes > Transporters
* Antimicrobial resistance: KEGG signatures [br01600.html] > Signature KOs for antimicrobial resistance

Name of this ortholog: macrolide transport system ATP-binding/permease protein
KEGG ortholog K18231
Symbol: msr, vmlR

## Genes in model organisms
* Bacillus subtilis subsp. subtilis 168: vmlR

## Cross-references
* COG: COG0488
* TC: 3.A.1.121.1 3.A.1.121.3 3.A.1.121.6

## References
* Reynolds E et al. Msr(A) and related macrolide/streptogramin resistance determinants: incomplete transporters? Int J Antimicrob Agents 22:228-36 (2003) doi:10.1016/S0924-8579(03)00218-8
* Ross JI et al. Inducible erythromycin resistance in staphylococci is encoded by a member of the ATP-binding transport super-gene family. Mol Microbiol 4:1207-14 (1990) PMID:2233255
* Crowe-McAuliffe C et al. Structural basis for antibiotic resistance mediated by the Bacillus subtilis ABCF ATPase VmlR. Proc Natl Acad Sci U S A 115:8978-8983 (2018) doi:10.1073/pnas.1808535115
